Polycomb repressive complex 2.1, EZH2-RBBP4-PCL1-EPOP variant
Organism: Homo sapiens
Complex Portal accession: CPX-2324
Also called: ESC/E(Z) complex; PRC2.1 complex

Histone-lysine N-methyltransferase which trimethylates Lys-10 (H3K9me3) and Lys-28 on histone H3 (H3K27me3) leading to transcriptional silencing of genes critical for development and stem cell differentiation. Also mediates mono and dimethylation of H3K27. PRC2 is preferably targeted to CpG islands in cells. EZH2, rather than EZH1, appears to be the main PRC2 methyltransferase and is responsible for the deposition of most H3K27me3 marks. EPOP acts as a bridge between the PRC2 complex and the elongin BC E3 ubiquitin ligase complexes. This interaction is required to fine-tune the transcriptional status of polycomb group target genes in embryonic stem cells by restricting excessive activity of the PRC2 complex.

Properties: The core of PRC2 is organized into an upper catalytic lobe comprised of EZH1/2, EED, and the C-terminus of SUZ12, and a lower regulatory lobe containing RBBP4/7 and the N-terminus of SUZ12.

Gene Ontology: negative regulation of transcription by RNA polymerase II (GO:0000122); nucleus (GO:0005634); heterochromatin formation (GO:0031507); ESC/E(Z) complex (GO:0035098); histone methyltransferase activity (H3-K27 specific) (GO:0046976)

Components:
EPOP (Elongin BC and Polycomb repressive complex 2-associated protein, UniProt A6NHQ4)
PHF1 (PHD finger protein 1, UniProt O43189)
EED (Polycomb protein EED, UniProt O75530)
RBBP4 (Histone-binding protein RBBP4, UniProt Q09028)
SUZ12 (Polycomb protein SUZ12, UniProt Q15022)
EZH2 (Histone-lysine N-methyltransferase EZH2, UniProt Q15910)

EC: 2.1.1.356
Rhea reactions: RHEA:60292
PDB structures: 5H17, 5H19, 5H24, 5H25, 5WG6, 6LO2, 6U4Y, 7QJU, 5GSA, 5H14, 5H15
Evidence: biological system reconstruction evidence based on inference from background scientific knowledge used in manual assertion (ECO:0005547)
References: PMID 33514705, PMID 35800061